JNK cascade ( Toll-like receptor signaling pathway (through ECSIT, MEKK1, MKKs, JNK cascade) )

Organism: Homo sapiens
Source: INOH (Pathway Commons 12) MI0032080; GO: JNK cascade (GO:0007254)

PMID: 14665666

Steps in order:

Step 1. Phosphorylation
Inputs: MKK
Outputs: MKK_p {phosphorylated}
Location: cytosol
Enzyme or catalyst: MEKK1_act
Where:
  MKK: any of MAP2K5, MAP2K4, MAP2K7, MAP2K1, MAP2K6, MAP2K3, MAP2K2
  MKK_p: any of MAP2K5, MAP2K4, MAP2K7, MAP2K1, MAP2K6, MAP2K3, MAP2K2
  MEKK1_act: any of MAP3K1
PMID: 14665666
Followed by: step 2

Step 2. Phosphorylation
Inputs: JNK
Outputs: JNK_p {phosphorylated}
Location: cytosol
Enzyme or catalyst: MKK_p {phosphorylated}, obsolete activation of JUN kinase activity
Where:
  JNK: any of MAPK8, MAPK9, MAPK10
  JNK_p: any of MAPK8, MAPK9, MAPK10
PMID: 12217523, 11460167, 12620219, 14665666
Followed by: step 3

Step 3. Translocation
Inputs: JNK_p {phosphorylated} [cytosol]
Outputs: JNK_p {phosphorylated} [nucleus]
Regulated by: nuclear pore complex [nuclear membrane]
PMID: 12620219, 14665666
Followed by: step 4

Step 4. Phosphorylation
Inputs: c-JUN
Outputs: c-JUN_p {phosphorylated at 73, phosphorylated at 63}
Location: nucleus
Enzyme or catalyst: JNK_p {phosphorylated}, JUN phosphorylation
Where:
  c-JUN: any of JUN
  c-JUN_p: any of JUN
PMID: 11460167, 12620219, 14665666

Members (12): JUN, MAP2K1, MAP2K2, MAP2K3, MAP2K4, MAP2K5, MAP2K6, MAP2K7, MAP3K1, MAPK10, MAPK8, MAPK9